We are using a minimal model of interacting multispecies ecological communities that incorporates competition, immigration, and demographic noise. Importantly, the dynamics of the system are described by a birth-death process with interactions, whereby the abundance (the number of individuals) of any species is discrete, where the number of individuals from a given species increases or decreases by one following given birth or death rates (respectively). We find rich behavior with many unexpected regimes. We apply the insights and implications of our model to the range of behaviors observed experimentally in different ecosystems—from bacteria to the immune system. This repository stores the code used to study the population dynamics described in the PNAS publication: Phenomenology and Dynamics of Competitive Ecosystems Beyond the Niche-Neutral Regimes by Nava Leibovich, Jeremy Rothschild, Sidhartha Goyal and Anton Zilman. See more at (https://github.com/jbRothschild/project-abundance/tree/PNAS)
Publication: Phenomenology and dynamics of competitive ecosystems beyond the niche-neutral regimes. | Leibovich N, Rothschild J, Goyal S, Zilman A | Proceedings of the National Academy of Sciences of the United States of America , 10/ 2022 , Volume 119 , Issue 43 , pages: e2204394119 , PubMed ID: 36251996 | Department of Physics, University of Toronto, Toronto, ON M5S 1A7, Canada. | Structure, composition, and stability of ecological populations are shaped by the inter- and intraspecies interactions within their communities. It remains to be fully understood how the interplay of these interactions with other factors, such as immigration, controls the structure, the diversity, and the long-term stability of ecological systems in the presence of noise and fluctuations. We address this problem using a minimal model of interacting multispecies ecological communities that incorporates competition, immigration, and demographic noise. We find that a complete phase diagram exhibits rich behavior with multiple regimes that go beyond the classical "niche" and "neutral" regimes, extending and modifying the "rare biosphere" or "niche-like" dichotomy. In particular, we observe regimes that cannot be characterized as either niche or neutral where a multimodal species abundance distribution is observed. We characterize the transitions between the different regimes and show how these arise from the underlying kinetics of the species turnover, extinction, and invasion. Our model serves as a minimal null model of noisy competitive ecological systems, against which more complex models that include factors such as mutations and environmental noise can be compared.

Format: Python (3.6)

This describes Leibovich2022 - multispecies eco-competition describes by Master equation (BioModels MODEL2212080001).